NCAM signaling for neurite out-growth

Organism: Homo sapiens
Source: Reactome R-HSA-375165

Part of: Axon guidance
Contains the pathways:
- NCAM1 interactions

The neural cell adhesion molecule, NCAM, is a member of the immunoglobulin (Ig) superfamily and is involved in a variety of cellular processes of importance for the formation and maintenance of the nervous system. The role of NCAM in neural differentiation and synaptic plasticity is presumed to depend on the modulation of intracellular signal transduction cascades. NCAM based signaling complexes can initiate downstream intracellular signals by at least two mechanisms: (1) activation of FGFR and (2) formation of intracellular signaling complexes by direct interaction with cytoplasmic interaction partners such as Fyn and FAK. Tyrosine kinases Fyn and FAK interact with NCAM and undergo phosphorylation and this transiently activates the MAPK, ERK 1 and 2, cAMP response element binding protein (CREB) and transcription factors ELK and NFkB. CREB activates transcription of genes which are important for axonal growth, survival, and synaptic plasticity in neurons.
NCAM1 mediated intracellular signal transduction is represented in the figure below. The Ig domains in NCAM1 are represented in orange ovals and Fn domains in green squares. The tyrosine residues susceptible to phosphorylation are represented in red circles and their positions are numbered. Phosphorylation is represented by red arrows and dephosphorylation by yellow. Ig, Immunoglobulin domain; Fn, Fibronectin domain; Fyn, Proto-oncogene tyrosine-protein kinase Fyn; FAK, focal adhesion kinase; RPTPalpha, Receptor-type tyrosine-protein phosphatase; Grb2, Growth factor receptor-bound protein 2; SOS, Son of sevenless homolog; Raf, RAF proto-oncogene serine/threonine-protein kinase; MEK, MAPK and ERK kinase; ERK, Extracellular signal-regulated kinase; MSK1, Mitogen and stress activated protein kinase 1; CREB, Cyclic AMP-responsive element-binding protein; CRE, cAMP response elements.
PMID: 12587671, 15153429, 15662836, 18760361, 17975827, 12700044

Steps in order:

(1) NCAM1 cis-homophilic interaction
NCAM1 located on the cell membrane can participate in parallel cis and antiparallel trans-homophilic interactions. The cis-interaction is mediated by reciprocal IgI-IgII interactions: the IgI domain of one NCAM1 molecule interacts with the IgII domain of a second.
Equation: 2 NCAM1 => NCAM1 cis-homodimer
Compartment: plasma membrane
Where:
  NCAM1 cis-homodimer = complex of 2 NCAM1
PMID: 15353284, 14527396, 15662836
Followed by: step 11

(2) NCAM1 trans-homophilic interaction
Antiparallel NCAM interactions involve trans-interactions of NCAM molecules on opposed cell membranes. Based on structural and functional studies a 'double zipper' model has been proposed to describe these interactions. The first model - the 'flat zipper'- formed between NCAM1 cis-dimers from one cell surface interacting in trans through IgII-IgIII contacts with NCAM1 cis-dimers from another cell surface. The second model - the 'compact zipper'- is formed between NCAM1 cis-dimers from one cell surface interacting in trans through IgI-IgIII and IgII-IgII contacts with cis-dimers from another cell surface.
Abrogation of cis-dimerization inhibits NCAM mediated neurite outgrowth, and cis-dimerization of NCAM1 may be a necessary prerequisite for subsequent trans-interactions.
Equation: 2 NCAM1 cis-homodimer => NCAM1:NCAM1 trans-homotetramer
Compartment: plasma membrane
Where:
  NCAM1:NCAM1 trans-homotetramer = complex of 2 NCAM1 cis-homodimer
PMID: 14527396, 15662836
Followed by: step 3

(3) Fyn binds NCAM1
Fyn constitutively associates with the 140 kD isoform of NCAM1 in the plasma membrane, probably indirectly. Fyn is attached to the lipid raft membrane compartment via palmitoylation and is inactivated by tyrosine phosphorylation (Y531) within its C-terminal regulatory region. Fyn kinase has two well-known phosphorylation sites which affect its activity in opposite ways. The phosphorylation of Tyr531 located in the C-terminus of the protein inhibits the Fyn kinase activity, due to the binding of this tyrosine residue to the SH2 domain of the protein, which stabilizes its catalytically inactive conformation.
Equation: p-Y531-FYN [cytosol] + NCAM1:NCAM1 trans-homotetramer [plasma membrane] => NCAM1 complexed with Fyn [plasma membrane]
Where:
  p-Y531-FYN: with O4'-phospho-L-tyrosine at 531
  NCAM1 complexed with Fyn = complex of p-Y531-FYN, NCAM1:NCAM1 trans-homotetramer
PMID: 7962063, 9079653
Followed by: step 4

(4) Dephosphorylation of NCAM1 bound pFyn
The homophilic NCAM1:NCAM1 interaction redistributes these molecules and leads to the formation of clusters within lipid rafts. Spectrin, an NCAM1 binding cytoskeletal protein, colocalizes with NCAM1 and codistribute to lipid rafts. Spectrin associates with RPTP-alpha, linking it to the cytoplasmic NCAM1 domain and causing its coredistribution to lipid rafts on NCAM1 clustering. The receptor tyrosine phosphatase RPTP-alpha is an activator of all kinases of the Src family, including Fyn kinase.
The interaction of RPTP-alpha and the SH2 domain of Fyn induces an interaction of Fyn Tyr531 with the D1 domain of RPTP-alpha. This induces dephosphorylation of Tyr531 and activates Fyn.
Equation: NCAM1 complexed with Fyn [plasma membrane] + PTPRA [plasma membrane] + SPTA:SPTB [cytosol] => Pi [cytosol] + Fyn:NCAM1:RPTP-alpha [plasma membrane]
Enzyme or catalyst: PTPRA [plasma membrane], protein tyrosine phosphatase activity (EC 3.1.3.48)
Where:
  SPTA:SPTB = complex of Spectrin alpha chain, Spectrin beta chain
  Spectrin alpha chain = any of SPTA1, SPTAN1
  Spectrin beta chain = any of SPTB, SPTBN1, SPTBN2, SPTBN4, SPTBN5
  Fyn:NCAM1:RPTP-alpha = complex of PTPRA, NCAM complexed with Fyn, SPTA:SPTB
  NCAM complexed with Fyn = complex of NCAM1:NCAM1 trans-homotetramer, Fyn
PMID: 15623578, 12743109
Followed by: step 5

(5) Autophosphorylation of NCAM1 bound Fyn
The Tyr420 residue located in the activation loop of Fyn is responsible for its enzymatic activity. Once the Tyr531 in its negative regulatory site is dephosphorylated by RPTPalpha, Fyn undergoes autophosphorylation on Tyr420 for its maximum activity.
Equation: ATP [cytosol] + Fyn:NCAM1:RPTP-alpha [plasma membrane] => ADP [cytosol] + NCAM1 complexed with pFyn-Y420 [plasma membrane]
Enzyme or catalyst: Fyn:NCAM1:RPTP-alpha [plasma membrane], protein tyrosine kinase activity (active unit: Fyn) (EC 2.7.10.2)
Where:
  NCAM1 complexed with pFyn-Y420 = complex of PTPRA, SPTA:SPTB, NCAM:pFyn-Y420
  NCAM:pFyn-Y420 = complex of NCAM1:NCAM1 trans-homotetramer, p-Y420-FYN
  p-Y420-FYN: with O4'-phospho-L-tyrosine at 420
PMID: 15623578, 9079653
Followed by: step 6

(6) Recruitment of FAK to NCAM1:Fyn in lipid rafts
Fyn activation leads to the recruitment and activation of the non-receptor tyrosine kinase FAK. Once recruited to Fyn, FAK undergoes autophosphorylation on tyrosine 397. This tyrosine allows the binding of SH2 domain containing proteins.
Equation: NCAM1 complexed with pFyn-Y420 [plasma membrane] + PTK2 [cytosol] + ATP [cytosol] => pFAK (391) bound to NCAM1:pFyn [plasma membrane] + ADP [cytosol]
Enzyme or catalyst: PTK2 [cytosol], protein tyrosine kinase activity (EC 2.7.10.2)
Where:
  pFAK (391) bound to NCAM1:pFyn = complex of p-Y397-PTK2, NCAM1 complexed with pFyn-Y420
  p-Y397-PTK2: with O4'-phospho-L-tyrosine at 397
PMID: 9079653
Followed by: step 7

(7) Phosphorylation of FAK by Src kinase
Phosphorylation of Tyr397 in FAK triggers the phosphorylation of other tyrosine residues (Tyr407, Tyr576, Tyr577, Tyr861 and Tyr925) in a Src-dependent manner. The initial phosphorylation of FAK at Tyr397 is thought to create a high-affinity binding site for SH2 domains, enabling formation of a signalling complex between FAK and members of the Src-family kinases. Tyr-576 and Tyr-577 are located in the central catalytic domain and their phosphorylation is required for the maximum kinase activity of FAK. The tyrosine phosphorylation of these residues is likely to be mediated by Src (or other members of the src family).
Equation: pFAK (391) bound to NCAM1:pFyn [plasma membrane] + 5 ATP [cytosol] => 5 ADP [cytosol] + Multiple phosphorylated FAK bound to NCAM:pFyn [plasma membrane]
Enzyme or catalyst: SRC-1 [cytosol], protein tyrosine kinase activity (active unit: p-Y419-SRC(2-536) {O4'-phospho-L-tyrosine at 419}) (EC 2.7.10.2)
Where:
  Multiple phosphorylated FAK bound to NCAM:pFyn = complex of NCAM1 complexed with pFyn-Y420, p-6Y-PTK2
  p-6Y-PTK2: with O4'-phospho-L-tyrosine at 397, O4'-phospho-L-tyrosine at 576, O4'-phospho-L-tyrosine at 577, O4'-phospho-L-tyrosine at 861, O4'-phospho-L-tyrosine at 925, O4'-phospho-L-tyrosine at 407
PMID: 7529876, 12387730
Followed by: step 8

(8) Recruitment of Grb2 to pFAK:NCAM1
Phosphorylated tyrosine 925 in the FAT domain of PTK2/FAK creates a docking site for the SH2 domain of GRB2 and recruits the GRB2/SOS complex. PTK2 may use this mechanism to activate Ras and the MAP kinase pathway.
Equation: Multiple phosphorylated FAK bound to NCAM:pFyn [plasma membrane] + GRB2-1 [cytosol] => Grb2:pFAK bound to NCAM1:pFyn [plasma membrane]
Where:
  Grb2:pFAK bound to NCAM1:pFyn = complex of NCAM1 complexed with pFyn-Y420, pFAK:Grb2
  pFAK:Grb2 = complex of GRB2-1, p-6Y-PTK2
PMID: 7997267, 2809592, 12700044
Followed by: step 9

(9) SOS binds Grb2 bound to pFAK:NCAM1
Guanine nucleotide releasing factor Sos associates with FAK bound Grb2 to activate Ras and initiate Ras-MAPK signaling. This interaction occurs between the carboxy terminal domain of SOS and the Src homology 3 (SH3) domains of GRB2.
Equation: Grb2:pFAK bound to NCAM1:pFyn [plasma membrane] + SOS1 [cytosol] => Grb2:Sos:pFAK bound to NCAM1:pFyn [plasma membrane]
Where:
  Grb2:Sos:pFAK bound to NCAM1:pFyn = complex of pFAK:Grb2:Sos, NCAM1 complexed with pFyn-Y420
  pFAK:Grb2:Sos = complex of GRB2-1, p-6Y-PTK2, SOS1
PMID: 2809592, 12700044
Followed by: step 10
Leads on, in another pathway, to: RAS GEFs promote RAS nucleotide exchange (in RAF/MAP kinase cascade)

(10) NCAM1:pFAK:Grb2:Sos-mediated nucleotide exchange of Ras
The guanine nucleotide exchange factor SOS interacts with GRB2 bound to phosphorylated FAK bound to NCAM. Upon formation of this complex, SOS activates Ras by promoting GDP release and GTP binding.
Equation: p21 RAS:GDP [plasma membrane] + GTP [cytosol] => GDP [cytosol] + p21 RAS:GTP [plasma membrane]
Enzyme or catalyst: Grb2:Sos:pFAK bound to NCAM1:pFyn [plasma membrane], guanyl-nucleotide exchange factor activity (active unit: SOS1)
Where:
  p21 RAS:GDP = complex of GDP, mature p21 RAS
  mature p21 RAS = any of S-Farn-Me-PalmS KRAS4A, S-Farn-Me PalmS NRAS, S-Farn-Me-2xPalmS HRAS, S-Farn-Me KRAS4B
  S-Farn-Me-PalmS KRAS4A: with S-farnesyl-L-cysteine methyl ester at 186, S-palmitoyl-L-cysteine at 180
  S-Farn-Me PalmS NRAS: with S-farnesyl-L-cysteine methyl ester at 186, S-palmitoyl-L-cysteine at 181
  S-Farn-Me-2xPalmS HRAS: with S-farnesyl-L-cysteine methyl ester at 186, S-palmitoyl-L-cysteine at 181, S-palmitoyl-L-cysteine at 184
  S-Farn-Me KRAS4B: with S-farnesyl-L-cysteine methyl ester at 185
  p21 RAS:GTP = complex of GTP, mature p21 RAS
PMID: 12639709, 8493579

(11) NCAM1 binds FGFR-1
FGFR is one of the heterophilic interactors of NCAM. The FG loop region of the second Fn3 module of NCAM binds to Ig domains 2 and 3 of FGFR. The FGFR binding site to NCAM overlaps with the site of NCAM-ATP interaction, and ATP is capable of disrupting NCAM-FGFR binding and signaling.
The interaction of NCAM activates FGFR and NCAM might merely mimic FGF's in FGFR stimulation, but there is a difference in the activation pattern induced by NCAM and FGF-2. NCAM activated FGFR stimulates neurite outgrowth by stimulating PLCgamma and DAG lipase leading to generation of arachidonic acid.
Equation: FGFR1c homodimer + NCAM1 cis-homodimer => NCAM1:FGFR-1
Compartment: plasma membrane
Inhibited by: NCAM-1:ATP (active unit: ATP)
Where:
  FGFR1c homodimer = complex of 2 FGFR1-1
  NCAM1:FGFR-1 = complex of FGFR1c homodimer, NCAM1 cis-homodimer
  NCAM-1:ATP = complex of NCAM1, ATP
PMID: 12791257, 16045455

(12) ERK1/2 phosphorylates MSK1
MSK1 (Ribosomal protein S6 kinase alpha-5) is a serine/threonine kinase that is localised in the nucleus. It contains two protein kinase domains in a single polypeptide. It can be activated 5-fold by ERK1/2 through phosphorylation at four key residues.
Equation: 4 ATP + RPS6KA5 => 4 ADP + p-S212,S360,S376,T581-RPS6KA5
Compartment: nucleoplasm
Enzyme or catalyst: p-T,Y MAPK dimers, protein serine/threonine kinase activity (EC 2.7.11.-)
Where:
  p-S212,S360,S376,T581-RPS6KA5: with O-phospho-L-serine at 376, O-phospho-L-threonine at 581, O-phospho-L-serine at 360, O-phospho-L-serine at 212
  p-T,Y MAPK dimers = any of phospho-ERK-1 dimer, p-Y185,Y187 MAPK1 dimer
  phospho-ERK-1 dimer = complex of 2 p-T202,Y204-MAPK3
  p-T202,Y204-MAPK3: with O-phospho-L-threonine at 202, O4'-phospho-L-tyrosine at 204
  p-Y185,Y187 MAPK1 dimer = complex of 2 p-T185,Y187-MAPK1
  p-T185,Y187-MAPK1: with O-phospho-L-threonine at 185, O4'-phospho-L-tyrosine at 187
PMID: 9687510
Follows, from another pathway: p-T,Y MAPK dimers translocate to nucleus (in Frs2-mediated activation); Phosphorylated MAPKs translocate into the nucleus (in RAF/MAP kinase cascade)
Followed by: step 13
Leads on, in another pathway, to: MSK1 activates ATF1 (in CREB phosphorylation)

(13) MSK1 activates CREB
MSK1 is required for the mitogen-induced phosphorylation of the transcription factor, cAMP response element-binding protein (CREB).
Equation: ATP + CREB1 => ADP + p-S133-CREB1
Compartment: nucleoplasm
Enzyme or catalyst: p-S212,S360,S376,T581-RPS6KA5, protein serine/threonine kinase activity (EC 2.7.11.-)
Where:
  p-S133-CREB1: with O-phospho-L-serine at 133
PMID: 9687510
Follows, from another pathway: p38MAPK phosphorylates MSK1 (in ERK/MAPK targets)
Leads on, in another pathway, to: Dimerization of p-S133-CREB1 (in NGF-stimulated transcription)

Genes (sub-pathways included) (58): AGRN, ARTN, CACNA1C, CACNA1D, CACNA1G, CACNA1H, CACNA1I, CACNA1S, CACNB1, CACNB2, CACNB3, CACNB4, CNTN2, COL4A1, COL4A2, COL4A3, COL4A4, COL4A5, COL6A1, COL6A2, COL6A3, COL6A5, COL6A6, COL9A1, COL9A2, COL9A3, CREB1, FGFR1, FYN, GDNF, GFRA1, GFRA2, GFRA4, GRB2, HRAS, KRAS, MAPK1, MAPK3, NCAM1, NCAN, NRAS, NRTN, PRNP, PSPN, PTK2, PTPRA, RPS6KA5, SOS1, SPTA1, SPTAN1, SPTB, SPTBN1, SPTBN2, SPTBN4, SPTBN5, SRC, ST8SIA2, ST8SIA4